Topotecan (part 10 of 10)
Rattus norvegicus, Comparative Toxicogenomics Database, MeSH D019772

- [Oxaliplatin co-treated with Topotecan] results in decreased expression of TK1 mRNA (PMID 25729387)
- [Oxaliplatin co-treated with Topotecan] results in decreased expression of TKFC mRNA (PMID 25729387)
- [Oxaliplatin co-treated with Topotecan] results in decreased expression of TLCD4 mRNA (PMID 25729387)
- [Topotecan co-treated with Oxaliplatin] results in decreased expression of TLCD4 mRNA (PMID 25729387)
- [Oxaliplatin co-treated with Topotecan] results in increased expression of TLE2 mRNA (PMID 25729387)
- [Oxaliplatin co-treated with Topotecan] results in decreased expression of TLE4 mRNA (PMID 25729387)
- [Oxaliplatin co-treated with Topotecan] results in decreased expression of TLK1 mRNA (PMID 25729387)
- [Oxaliplatin co-treated with Topotecan] results in decreased expression of TLK2 mRNA (PMID 25729387)
- [Oxaliplatin co-treated with Topotecan] results in increased expression of TLR1 mRNA (PMID 25729387)
- [Oxaliplatin co-treated with Topotecan] results in increased expression of TLR2 mRNA (PMID 25729387)
- [Oxaliplatin co-treated with Topotecan] results in decreased expression of TLR7 mRNA (PMID 25729387)
- [Oxaliplatin co-treated with Topotecan] results in increased expression of TM4SF1 mRNA (PMID 25729387)
- [Oxaliplatin co-treated with Topotecan] results in decreased expression of TM7SF3 mRNA (PMID 25729387)
- [Oxaliplatin co-treated with Topotecan] results in increased expression of TMBIM1 mRNA (PMID 25729387)
- [Oxaliplatin co-treated with Topotecan] results in decreased expression of TMCC1 mRNA (PMID 25729387)
- [Oxaliplatin co-treated with Topotecan] results in decreased expression of TMCO3 mRNA (PMID 25729387)
- [Oxaliplatin co-treated with Topotecan] results in decreased expression of TMED3 mRNA (PMID 25729387)
- [Oxaliplatin co-treated with Topotecan] results in increased expression of TMED5 mRNA (PMID 25729387)
- [Oxaliplatin co-treated with Topotecan] results in increased expression of TMEM106A mRNA (PMID 25729387)
- [Oxaliplatin co-treated with Topotecan] results in increased expression of TMEM119 mRNA (PMID 25729387)
- [Oxaliplatin co-treated with Topotecan] results in decreased expression of TMEM131 mRNA (PMID 25729387)
- [Oxaliplatin co-treated with Topotecan] results in increased expression of TMEM132A mRNA (PMID 25729387)
- [Oxaliplatin co-treated with Topotecan] results in increased expression of TMEM140 mRNA (PMID 25729387)
- [Oxaliplatin co-treated with Topotecan] results in decreased expression of TMEM14C mRNA (PMID 25729387)
- [Oxaliplatin co-treated with Topotecan] results in decreased expression of TMEM161B mRNA (PMID 25729387)
- [Oxaliplatin co-treated with Topotecan] results in increased expression of TMEM176A mRNA (PMID 25729387)
- [Oxaliplatin co-treated with Topotecan] results in increased expression of TMEM176B mRNA (PMID 25729387)
- [Oxaliplatin co-treated with Topotecan] affects the expression of TMEM178 mRNA (PMID 25729387)
- [Topotecan co-treated with Oxaliplatin] results in increased expression of TMEM178A mRNA (PMID 25729387)
- [Oxaliplatin co-treated with Topotecan] results in increased expression of TMEM204 mRNA (PMID 25729387)
- [Oxaliplatin co-treated with Topotecan] results in increased expression of TMEM35A mRNA (PMID 25729387)
- [Oxaliplatin co-treated with Topotecan] results in increased expression of TMEM37 mRNA (PMID 25729387)
- [Oxaliplatin co-treated with Topotecan] results in increased expression of TMEM47 mRNA (PMID 25729387)
- [Oxaliplatin co-treated with Topotecan] results in increased expression of TMEM86A mRNA (PMID 25729387)
- [Oxaliplatin co-treated with Topotecan] results in increased expression of TMEM98 mRNA (PMID 25729387)
- [Oxaliplatin co-treated with Topotecan] results in decreased expression of TMIE mRNA (PMID 25729387)
- [Oxaliplatin co-treated with Topotecan] results in decreased expression of TMOD1 mRNA (PMID 25729387)
- [Topotecan co-treated with Oxaliplatin] results in decreased expression of TMOD1 mRNA (PMID 25729387)
- [Oxaliplatin co-treated with Topotecan] results in decreased expression of TMPO mRNA (PMID 25729387)
- [Oxaliplatin co-treated with Topotecan] results in increased expression of TNC mRNA (PMID 25729387)
- [Oxaliplatin co-treated with Topotecan] results in increased expression of TNF mRNA (PMID 25729387)
- [Oxaliplatin co-treated with Topotecan] results in increased expression of TNFAIP1 mRNA (PMID 25729387)
- [Oxaliplatin co-treated with Topotecan] results in increased expression of TNFAIP6 mRNA (PMID 25729387)
- [Oxaliplatin co-treated with Topotecan] results in decreased expression of TNFAIP8 mRNA (PMID 25729387)
- [Oxaliplatin co-treated with Topotecan] results in increased expression of TNFRSF12A mRNA (PMID 25729387)
- [Oxaliplatin co-treated with Topotecan] results in decreased expression of TNFRSF14 mRNA (PMID 25729387)
- [Oxaliplatin co-treated with Topotecan] results in increased expression of TNFRSF26 mRNA (PMID 25729387)
- [Oxaliplatin co-treated with Topotecan] results in decreased expression of TNFSF13 mRNA (PMID 25729387)
- [Oxaliplatin co-treated with Topotecan] results in increased expression of TNIP2 mRNA (PMID 25729387)
- [Oxaliplatin co-treated with Topotecan] results in increased expression of TNNC1 mRNA (PMID 25729387)
- [Oxaliplatin co-treated with Topotecan] results in increased expression of TNNT3 mRNA (PMID 25729387)
- [Oxaliplatin co-treated with Topotecan] results in decreased expression of TNPO1 mRNA (PMID 25729387)
- [Oxaliplatin co-treated with Topotecan] results in decreased expression of TNRC6A mRNA (PMID 25729387)
- [Oxaliplatin co-treated with Topotecan] results in decreased expression of TNRC6B mRNA (PMID 25729387)
- [Oxaliplatin co-treated with Topotecan] results in decreased expression of TNS3 mRNA (PMID 25729387)
- [Oxaliplatin co-treated with Topotecan] results in increased expression of TOB1 mRNA (PMID 25729387)
- [Oxaliplatin co-treated with Topotecan] results in decreased expression of TOM1L1 mRNA (PMID 25729387)
- [Oxaliplatin co-treated with Topotecan] results in decreased expression of TOP1 mRNA (PMID 25729387)
- [Oxaliplatin co-treated with Topotecan] results in decreased expression of TOP2A mRNA (PMID 25729387)
- [Oxaliplatin co-treated with Topotecan] results in decreased expression of TOP2B mRNA (PMID 25729387)
- [Oxaliplatin co-treated with Topotecan] results in decreased expression of TOPBP1 mRNA (PMID 25729387)
- [Oxaliplatin co-treated with Topotecan] results in increased expression of TP53INP1 mRNA (PMID 25729387)
- [Oxaliplatin co-treated with Topotecan] results in increased expression of TP53INP2 mRNA (PMID 25729387)
- [Oxaliplatin co-treated with Topotecan] results in increased expression of TPM1 mRNA (PMID 25729387)
- [Oxaliplatin co-treated with Topotecan] results in increased expression of TPM2 mRNA (PMID 25729387)
- [Oxaliplatin co-treated with Topotecan] results in decreased expression of TPMT mRNA (PMID 25729387)
- [Oxaliplatin co-treated with Topotecan] results in decreased expression of TPP2 mRNA (PMID 25729387)
- [Oxaliplatin co-treated with Topotecan] results in decreased expression of TPR mRNA (PMID 25729387)
- [Oxaliplatin co-treated with Topotecan] results in increased expression of TPSAB1 mRNA (PMID 25729387)
- [Oxaliplatin co-treated with Topotecan] results in decreased expression of TRA2A mRNA (PMID 25729387)
- [Oxaliplatin co-treated with Topotecan] results in increased expression of TRAF3IP2 mRNA (PMID 25729387)
- [Oxaliplatin co-treated with Topotecan] results in increased expression of TRAF5 mRNA (PMID 25729387)
- [Oxaliplatin co-treated with Topotecan] results in increased expression of TRAFD1 mRNA (PMID 25729387)
- [Oxaliplatin co-treated with Topotecan] results in decreased expression of TRAIP mRNA (PMID 25729387)
- [Oxaliplatin co-treated with Topotecan] results in decreased expression of TRAK1 mRNA (PMID 25729387)
- [Oxaliplatin co-treated with Topotecan] results in decreased expression of TRAK2 mRNA (PMID 25729387)
- [Oxaliplatin co-treated with Topotecan] results in decreased expression of TRAPPC1 mRNA (PMID 25729387)
- [Oxaliplatin co-treated with Topotecan] results in decreased expression of TRAPPC8 mRNA (PMID 25729387)
- [Oxaliplatin co-treated with Topotecan] results in increased expression of TREML1 mRNA (PMID 25729387)
- [Oxaliplatin co-treated with Topotecan] results in increased expression of TREX1 mRNA (PMID 25729387)
- [Oxaliplatin co-treated with Topotecan] results in increased expression of TRIB1 mRNA (PMID 25729387)
- [Oxaliplatin co-treated with Topotecan] results in decreased expression of TRIB2 mRNA (PMID 25729387)
- [Oxaliplatin co-treated with Topotecan] results in increased expression of TRIB3 mRNA (PMID 25729387)
- [Oxaliplatin co-treated with Topotecan] results in increased expression of TRIL mRNA (PMID 25729387)
- [Oxaliplatin co-treated with Topotecan] results in decreased expression of TRIM24 mRNA (PMID 25729387)
- [Oxaliplatin co-treated with Topotecan] results in increased expression of TRIM26 mRNA (PMID 25729387)
- [Oxaliplatin co-treated with Topotecan] results in decreased expression of TRIM33 mRNA (PMID 25729387)
- [Oxaliplatin co-treated with Topotecan] results in decreased expression of TRIM37 mRNA (PMID 25729387)
- [Oxaliplatin co-treated with Topotecan] results in decreased expression of TRIM59 mRNA (PMID 25729387)
- [Oxaliplatin co-treated with Topotecan] results in increased expression of TRIM6 mRNA (PMID 25729387)
- [Oxaliplatin co-treated with Topotecan] affects the expression of TRIO mRNA (PMID 25729387)
- [Oxaliplatin co-treated with Topotecan] results in decreased expression of TRIP12 mRNA (PMID 25729387)
- [Oxaliplatin co-treated with Topotecan] results in decreased expression of TRIP13 mRNA (PMID 25729387)
- [Oxaliplatin co-treated with Topotecan] results in increased expression of TRIP6 mRNA (PMID 25729387)
- [Oxaliplatin co-treated with Topotecan] results in decreased expression of TRMO mRNA (PMID 25729387)
- [Oxaliplatin co-treated with Topotecan] results in decreased expression of TROAP mRNA (PMID 25729387)
- [Oxaliplatin co-treated with Topotecan] results in decreased expression of TRPC2 mRNA (PMID 25729387)
- [Oxaliplatin co-treated with Topotecan] results in increased expression of TRPC6 mRNA (PMID 25729387)
- [Oxaliplatin co-treated with Topotecan] results in increased expression of TRPV2 mRNA (PMID 25729387)
- [Oxaliplatin co-treated with Topotecan] results in increased expression of TSC22D1 mRNA (PMID 25729387)
- [Oxaliplatin co-treated with Topotecan] results in increased expression of TSC22D3 mRNA (PMID 25729387)
- [Oxaliplatin co-treated with Topotecan] results in increased expression of TSPAN12 mRNA (PMID 25729387)
- [Oxaliplatin co-treated with Topotecan] results in decreased expression of TSPAN33 mRNA (PMID 25729387)
- [Oxaliplatin co-treated with Topotecan] results in increased expression of TSPAN4 mRNA (PMID 25729387)
- [Oxaliplatin co-treated with Topotecan] results in decreased expression of TSPAN5 mRNA (PMID 25729387)
- [Oxaliplatin co-treated with Topotecan] results in increased expression of TSPAN6 mRNA (PMID 25729387)
- [Oxaliplatin co-treated with Topotecan] results in decreased expression of TTC27 mRNA (PMID 25729387)
- [Oxaliplatin co-treated with Topotecan] results in increased expression of TTC28 mRNA (PMID 25729387)
- [Oxaliplatin co-treated with Topotecan] results in decreased expression of TTC32 mRNA (PMID 25729387)
- [Oxaliplatin co-treated with Topotecan] results in decreased expression of TTF2 mRNA (PMID 25729387)
- [Oxaliplatin co-treated with Topotecan] results in decreased expression of TTI1 mRNA (PMID 25729387)
- [Oxaliplatin co-treated with Topotecan] results in decreased expression of TTK mRNA (PMID 25729387)
- [Oxaliplatin co-treated with Topotecan] results in increased expression of TUBB2A mRNA (PMID 25729387)
- [Oxaliplatin co-treated with Topotecan] results in increased expression of TUBB2B mRNA (PMID 25729387)
- [Oxaliplatin co-treated with Topotecan] results in decreased expression of TUBB4B mRNA (PMID 25729387)
- [Oxaliplatin co-treated with Topotecan] results in decreased expression of TUBB5 mRNA (PMID 25729387)
- [Oxaliplatin co-treated with Topotecan] results in increased expression of TUBB6 mRNA (PMID 25729387)
- [Oxaliplatin co-treated with Topotecan] results in decreased expression of TUBE1 mRNA (PMID 25729387)
- [Oxaliplatin co-treated with Topotecan] results in decreased expression of TUBG1 mRNA (PMID 25729387)
- [Oxaliplatin co-treated with Topotecan] results in decreased expression of TUBGCP2 mRNA (PMID 25729387)
- [Oxaliplatin co-treated with Topotecan] results in decreased expression of TUBGCP3 mRNA (PMID 25729387)
- [Oxaliplatin co-treated with Topotecan] results in increased expression of TULP3 mRNA (PMID 25729387)
- [Oxaliplatin co-treated with Topotecan] results in decreased expression of TUSC2 mRNA (PMID 25729387)
- [Oxaliplatin co-treated with Topotecan] results in decreased expression of TUT4 mRNA (PMID 25729387)
- [Oxaliplatin co-treated with Topotecan] results in increased expression of TWIST1 mRNA (PMID 25729387)
- [Oxaliplatin co-treated with Topotecan] results in increased expression of TXK mRNA (PMID 25729387)
- [Oxaliplatin co-treated with Topotecan] results in decreased expression of TYMS mRNA (PMID 25729387)
- [Oxaliplatin co-treated with Topotecan] results in increased expression of TYRO3 mRNA (PMID 25729387)
- [Oxaliplatin co-treated with Topotecan] results in decreased expression of TYW1 mRNA (PMID 25729387)
- [Oxaliplatin co-treated with Topotecan] results in decreased expression of U2AF1 mRNA (PMID 25729387)
- [Oxaliplatin co-treated with Topotecan] results in increased expression of UACA mRNA (PMID 25729387)
- [Oxaliplatin co-treated with Topotecan] results in increased expression of UBA7 mRNA (PMID 25729387)
- [Oxaliplatin co-treated with Topotecan] results in decreased expression of UBAC1 mRNA (PMID 25729387)
- [Oxaliplatin co-treated with Topotecan] results in increased expression of UBASH3B mRNA (PMID 25729387)
- [Oxaliplatin co-treated with Topotecan] results in increased expression of UBD mRNA (PMID 25729387)
- [Oxaliplatin co-treated with Topotecan] results in decreased expression of UBE2C mRNA (PMID 25729387)
- [Oxaliplatin co-treated with Topotecan] results in decreased expression of UBE2E2 mRNA (PMID 25729387)
- [Oxaliplatin co-treated with Topotecan] results in decreased expression of UBE2G1 mRNA (PMID 25729387)
- [Oxaliplatin co-treated with Topotecan] results in decreased expression of UBE2S mRNA (PMID 25729387)
- [Oxaliplatin co-treated with Topotecan] results in decreased expression of UBE2T mRNA (PMID 25729387)
- [Oxaliplatin co-treated with Topotecan] results in decreased expression of UBE3A mRNA (PMID 25729387)
- [Oxaliplatin co-treated with Topotecan] results in decreased expression of UBR1 mRNA (PMID 25729387)
- [Oxaliplatin co-treated with Topotecan] results in decreased expression of UBR2 mRNA (PMID 25729387)
- [Oxaliplatin co-treated with Topotecan] results in decreased expression of UBXN11 mRNA (PMID 25729387)
- [Oxaliplatin co-treated with Topotecan] results in decreased expression of UCHL5 mRNA (PMID 25729387)
- [Oxaliplatin co-treated with Topotecan] results in increased expression of UGDH mRNA (PMID 25729387)
- [Oxaliplatin co-treated with Topotecan] results in decreased expression of UHRF1 mRNA (PMID 25729387)
- [Oxaliplatin co-treated with Topotecan] results in increased expression of UNC5B mRNA (PMID 25729387)
- [Oxaliplatin co-treated with Topotecan] results in decreased expression of UNC5CL mRNA (PMID 25729387)
- [Oxaliplatin co-treated with Topotecan] results in increased expression of UPP1 mRNA (PMID 25729387)
- [Oxaliplatin co-treated with Topotecan] results in decreased expression of UQCC1 mRNA (PMID 25729387)
- [Oxaliplatin co-treated with Topotecan] results in decreased expression of URI1 mRNA (PMID 25729387)
- [Oxaliplatin co-treated with Topotecan] results in decreased expression of UROD mRNA (PMID 25729387)
- [Oxaliplatin co-treated with Topotecan] results in decreased expression of UROS mRNA (PMID 25729387)
- [Oxaliplatin co-treated with Topotecan] results in decreased expression of USP1 mRNA (PMID 25729387)
- [Oxaliplatin co-treated with Topotecan] results in decreased expression of USP10 mRNA (PMID 25729387)
- [Oxaliplatin co-treated with Topotecan] results in decreased expression of USP15 mRNA (PMID 25729387)
- [Oxaliplatin co-treated with Topotecan] results in increased expression of USP18 mRNA (PMID 25729387)
- [Oxaliplatin co-treated with Topotecan] results in decreased expression of USP24 mRNA (PMID 25729387)
- [Oxaliplatin co-treated with Topotecan] results in decreased expression of USP3 mRNA (PMID 25729387)
- [Oxaliplatin co-treated with Topotecan] results in decreased expression of USP30 mRNA (PMID 25729387)
- [Oxaliplatin co-treated with Topotecan] results in decreased expression of USP32 mRNA (PMID 25729387)
- [Oxaliplatin co-treated with Topotecan] results in decreased expression of USP34 mRNA (PMID 25729387)
- [Oxaliplatin co-treated with Topotecan] results in decreased expression of USP38 mRNA (PMID 25729387)
- [Oxaliplatin co-treated with Topotecan] results in decreased expression of USP46 mRNA (PMID 25729387)
- [Oxaliplatin co-treated with Topotecan] results in decreased expression of USP6NL mRNA (PMID 25729387)
- [Oxaliplatin co-treated with Topotecan] results in decreased expression of USP7 mRNA (PMID 25729387)
- [Oxaliplatin co-treated with Topotecan] results in decreased expression of USP9X mRNA (PMID 25729387)
- [Oxaliplatin co-treated with Topotecan] results in decreased expression of UTP20 mRNA (PMID 25729387)
- [Oxaliplatin co-treated with Topotecan] results in increased expression of VANGL1 mRNA (PMID 25729387)
- [Oxaliplatin co-treated with Topotecan] results in increased expression of VASN mRNA (PMID 25729387)
- [Oxaliplatin co-treated with Topotecan] results in decreased expression of VAV2 mRNA (PMID 25729387)
- [Oxaliplatin co-treated with Topotecan] results in decreased expression of VAV3 mRNA (PMID 25729387)
- [Oxaliplatin co-treated with Topotecan] results in increased expression of VCAM1 mRNA (PMID 25729387)
- [Oxaliplatin co-treated with Topotecan] results in decreased expression of VCAN mRNA (PMID 25729387)
- [Oxaliplatin co-treated with Topotecan] results in decreased expression of VDAC1 mRNA (PMID 25729387)
- [Oxaliplatin co-treated with Topotecan] results in decreased expression of VEGFC mRNA (PMID 25729387)
- [Oxaliplatin co-treated with Topotecan] results in increased expression of VLDLR mRNA (PMID 25729387)
- [Oxaliplatin co-treated with Topotecan] results in increased expression of VMP1 mRNA (PMID 25729387)
- [Oxaliplatin co-treated with Topotecan] results in increased expression of VOF16 mRNA (PMID 25729387)
- [Oxaliplatin co-treated with Topotecan] results in decreased expression of VOPP1 mRNA (PMID 25729387)
- [Oxaliplatin co-treated with Topotecan] results in decreased expression of VPS13B mRNA (PMID 25729387)
- [Oxaliplatin co-treated with Topotecan] results in decreased expression of VPS13C mRNA (PMID 25729387)
- [Oxaliplatin co-treated with Topotecan] results in decreased expression of VPS50 mRNA (PMID 25729387)
- [Oxaliplatin co-treated with Topotecan] results in decreased expression of VRK1 mRNA (PMID 25729387)
- [Oxaliplatin co-treated with Topotecan] results in increased expression of VSTM4 mRNA (PMID 25729387)
- [Oxaliplatin co-treated with Topotecan] results in decreased expression of VTI1A mRNA (PMID 25729387)
- [Oxaliplatin co-treated with Topotecan] results in decreased expression of WAC mRNA (PMID 25729387)
- [Oxaliplatin co-treated with Topotecan] results in decreased expression of WAPL mRNA (PMID 25729387)
- [Oxaliplatin co-treated with Topotecan] results in decreased expression of WDFY3 mRNA (PMID 25729387)
- [Oxaliplatin co-treated with Topotecan] results in decreased expression of WDFY4 mRNA (PMID 25729387)
- [Oxaliplatin co-treated with Topotecan] results in decreased expression of WDHD1 mRNA (PMID 25729387)
- [Oxaliplatin co-treated with Topotecan] results in decreased expression of WDR26 mRNA (PMID 25729387)
- [Oxaliplatin co-treated with Topotecan] results in decreased expression of WDR33 mRNA (PMID 25729387)
- [Oxaliplatin co-treated with Topotecan] results in decreased expression of WDR36 mRNA (PMID 25729387)
- [Oxaliplatin co-treated with Topotecan] results in decreased expression of WDR44 mRNA (PMID 25729387)
- [Oxaliplatin co-treated with Topotecan] results in decreased expression of WDR70 mRNA (PMID 25729387)
- [Oxaliplatin co-treated with Topotecan] results in decreased expression of WDR90 mRNA (PMID 25729387)
- [Oxaliplatin co-treated with Topotecan] results in decreased expression of WEE1 mRNA (PMID 25729387)
- [Oxaliplatin co-treated with Topotecan] results in increased expression of WIF1 mRNA (PMID 25729387)
- [Oxaliplatin co-treated with Topotecan] results in decreased expression of WIPF1 mRNA (PMID 25729387)
- [Oxaliplatin co-treated with Topotecan] results in increased expression of WLS mRNA (PMID 25729387)
- [Oxaliplatin co-treated with Topotecan] results in decreased expression of WNT2 mRNA (PMID 25729387)
- [Topotecan co-treated with Oxaliplatin] results in decreased expression of WNT2 mRNA (PMID 25729387)
- [Oxaliplatin co-treated with Topotecan] results in decreased expression of WSCD1 mRNA (PMID 25729387)
- [Oxaliplatin co-treated with Topotecan] results in decreased expression of WWP1 mRNA (PMID 25729387)
- [Oxaliplatin co-treated with Topotecan] results in increased expression of XCL1 mRNA (PMID 25729387)
- [Oxaliplatin co-treated with Topotecan] results in decreased expression of XK mRNA (PMID 25729387)
- [Oxaliplatin co-treated with Topotecan] results in decreased expression of XPO1 mRNA (PMID 25729387)
- [Oxaliplatin co-treated with Topotecan] results in decreased expression of XPO4 mRNA (PMID 25729387)
- [Oxaliplatin co-treated with Topotecan] results in decreased expression of XPO7 mRNA (PMID 25729387)
- [Oxaliplatin co-treated with Topotecan] results in decreased expression of XPR1 mRNA (PMID 25729387)
- [Oxaliplatin co-treated with Topotecan] results in decreased expression of XRCC2 mRNA (PMID 25729387)
- [Oxaliplatin co-treated with Topotecan] results in decreased expression of XRCC4 mRNA (PMID 25729387)
- [Oxaliplatin co-treated with Topotecan] results in decreased expression of XRCC6 mRNA (PMID 25729387)
- [Oxaliplatin co-treated with Topotecan] results in decreased expression of YAF2 mRNA (PMID 25729387)
- [Oxaliplatin co-treated with Topotecan] results in decreased expression of YPEL4 mRNA (PMID 25729387)
- [Oxaliplatin co-treated with Topotecan] results in increased expression of ZAP70 mRNA (PMID 25729387)
- [Oxaliplatin co-treated with Topotecan] results in decreased expression of ZBED4 mRNA (PMID 25729387)
- [Oxaliplatin co-treated with Topotecan] results in increased expression of ZBP1 mRNA (PMID 25729387)
- [Oxaliplatin co-treated with Topotecan] results in decreased expression of ZBTB14 mRNA (PMID 25729387)
- [Oxaliplatin co-treated with Topotecan] results in increased expression of ZC2HC1A mRNA (PMID 25729387)
- [Oxaliplatin co-treated with Topotecan] results in decreased expression of ZCCHC7 mRNA (PMID 25729387)
- [Oxaliplatin co-treated with Topotecan] results in decreased expression of ZDHHC14 mRNA (PMID 25729387)
- [Oxaliplatin co-treated with Topotecan] results in decreased expression of ZEB2 mRNA (PMID 25729387)
- [Oxaliplatin co-treated with Topotecan] results in increased expression of ZFAND2A mRNA (PMID 25729387)
- [Oxaliplatin co-treated with Topotecan] results in decreased expression of ZFHX3 mRNA (PMID 25729387)
- [Oxaliplatin co-treated with Topotecan] results in increased expression of ZFHX4 mRNA (PMID 25729387)
- [Oxaliplatin co-treated with Topotecan] results in decreased expression of ZFP148 mRNA (PMID 25729387)
- [Oxaliplatin co-treated with Topotecan] results in decreased expression of ZFP180 mRNA (PMID 25729387)
- [Oxaliplatin co-treated with Topotecan] results in decreased expression of ZFP277 mRNA (PMID 25729387)
- [Oxaliplatin co-treated with Topotecan] results in decreased expression of ZFP280D mRNA (PMID 25729387)
- [Oxaliplatin co-treated with Topotecan] results in increased expression of ZFP36 mRNA (PMID 25729387)
- [Oxaliplatin co-treated with Topotecan] results in decreased expression of ZFP367 mRNA (PMID 25729387)
- [Oxaliplatin co-treated with Topotecan] results in increased expression of ZFP36L1 mRNA (PMID 25729387)
- [Oxaliplatin co-treated with Topotecan] results in decreased expression of ZFP407 mRNA (PMID 25729387)
- [Oxaliplatin co-treated with Topotecan] affects the expression of ZFP423 mRNA (PMID 25729387)
- [Oxaliplatin co-treated with Topotecan] results in decreased expression of ZFP638 mRNA (PMID 25729387)
- [Oxaliplatin co-treated with Topotecan] results in decreased expression of ZFYVE21 mRNA (PMID 25729387)
- [Oxaliplatin co-treated with Topotecan] results in decreased expression of ZFYVE26 mRNA (PMID 25729387)
- [Oxaliplatin co-treated with Topotecan] results in decreased expression of ZMIZ1 mRNA (PMID 25729387)
- [Oxaliplatin co-treated with Topotecan] results in decreased expression of ZMYM2 mRNA (PMID 25729387)
- [Oxaliplatin co-treated with Topotecan] results in decreased expression of ZMYM4 mRNA (PMID 25729387)
- [Oxaliplatin co-treated with Topotecan] results in decreased expression of ZMYND8 mRNA (PMID 25729387)
- [Oxaliplatin co-treated with Topotecan] results in decreased expression of ZNF292 mRNA (PMID 25729387)
- [Oxaliplatin co-treated with Topotecan] results in increased expression of ZNF503 mRNA (PMID 25729387)
- [Oxaliplatin co-treated with Topotecan] affects the expression of ZNF521 mRNA (PMID 25729387)
- [Oxaliplatin co-treated with Topotecan] results in decreased expression of ZNF644 mRNA (PMID 25729387)
- [Oxaliplatin co-treated with Topotecan] results in increased expression of ZNF688 mRNA (PMID 25729387)
- [Oxaliplatin co-treated with Topotecan] results in decreased expression of ZNF710 mRNA (PMID 25729387)
- [Oxaliplatin co-treated with Topotecan] results in decreased expression of ZRANB2 mRNA (PMID 25729387)
- [Oxaliplatin co-treated with Topotecan] results in decreased expression of ZWILCH mRNA (PMID 25729387)
- [Oxaliplatin co-treated with Topotecan] results in decreased expression of ZZZ3 mRNA (PMID 25729387)

Effects on cell and tissue processes:
- Topotecan inhibits the reaction [Triiodothyronine results in increased positive regulation of thyroid hormone mediated signaling pathway], in Pituitary Gland, Cell Line (PMID 30818834)
